Glucose metabolism and lipid metabolism reprogramming in RCC
The pathogenesis and therapeutic implications of metabolic reprogramming in renal cell carcinoma. Yifan Zhang, et al. Cell Death Discov. 2025;11(NA). PMC12009291, F1

The balance between gluconeogenesis and glycolysis is intricately regulated during kidney cancer progression. The reciprocal regulatory interaction between FBP1 and EZH2, key components of gluconeogenic pathways, has been identified as a potential therapeutic target for renal cell carcinoma (RCC). In contrast, the glycolysis-associated gene DEPDC1 plays a pivotal role in driving malignant progression and drug resistance in RCC, suggesting that glycolysis inhibitors such as 3BrPA may offer promising targeted therapeutic options for ccRCC. Additionally, PFKFB4 has been shown to mediate resistance to sunitinib by enhancing the pentose phosphate pathway (PPP). Meanwhile, ubiquinone-cytochrome c reductase hinge protein (UQCRH) and circFOXP1 influence RCC progression through their impact on the Warburg effect. RCC progression is significantly influenced by key enzymes involved in the fatty acid metabolic pathway. Malonyl coenzyme A decarboxylase (MLYCD) and E3 ubiquitin ligase TRIM21 suppress tumor progression by inhibiting fatty acid synthesis and promoting fatty acid oxidation. Conversely, the AMPK-GATA3-ECHS1 pathway facilitates fatty acid synthesis and supports cancer cell proliferation. Additionally, hypoxia-inducible factors (HIFs) inhibit fatty acid oxidation by downregulating carnitine palmitoyltransferase 1 (CPT1). Created by Biorender.com. RCC renal cell carcinoma, UQCRH ubiquinone-cytochrome c reductase hinge protein, PPP pentose phosphate pathway, MLYCD malonyl coenzyme A decarboxylase, HIFs hypoxia-inducible factors, CPT1 carnitine palmitoyltransferase 1

Candidate Homo sapiens genes, from OCR of the figure and alias matching: PFKFB4, DEPDC1, ECHS1, ACY1, MLYCD, TRIM21, FBP1, EZH2, UQCRH
